Dicamba
Mus musculus, Comparative Toxicogenomics Database, MeSH D003996

Dicamba results in increased expression of mRNA:
- Srxn1 (PMID 34626751)
